Reaction: CO2 (MNXM13) + aniline (MNXM741) = H(+) (MNXM1) + 4-aminobenzoate (MNXM421)
Mass and charge balanced.

The same reaction in each source database:
- KEGG: 4-Aminobenzoate <=> Aniline + CO2
- MetaCyc: 4-aminobenzoate + H+ => aniline + CO2
- Rhea: 4-aminobenzoate + H(+) = aniline + CO2
- ModelSEED: H+ + ABEE = CO2 + Aniline
- VMH: h + 4-Aminobenzoate => Carbon dioxide + Aniline

Names: 4-aminobenzoate carboxy-lyase; 4-Aminobenzoate carboxy-lyase; R01860; aminobenzoate carboxy-lyase (aniline-forming); aminobenzoate decarboxylase
EC numbers: 4.1.1.24 (aminobenzoate decarboxylase)
Source identifiers: KEGG R01860, MetaCyc AMINOBENZOATE-DECARBOXYLASE-RXN, Rhea 24200, ModelSEED rxn01356, VMH 4ABCL
MetaNetX MNXR107207
